GRIK3: pathway-derived functional interactions
Reactome functional interaction network. Organism: Homo sapiens.

GRIK3 acts on [catalysis, same complex, shared input] GNB1, GNG2, PLCB1, PLCB2, PLCB3.
GRIK3 acts on [catalysis] RAC1, RHOG, RHOJ, RHOQ.
GRIK3 is functionally linked, without direction, to [same complex, shared input] HTT.
GRIK3 is functionally linked, without direction, to [same complex] DLG3, DLG4, GRIK4, GRIK5, GRIN1, GRIN2A, GRIN2B, GRIN2C, GRIN2D, GRIN3A, HAP1.